MNXR139833: S-(hercyn-2-yl)-L-cysteine-S-oxide ergothioneine-lyase (deaminating; pyruvate-forming)

Reaction: ergothioneine (thione form) (MNXM1092957) + pyruvate (MNXM23) + NH4(+) (MNXM729302) + Acceptor (MNXM8975) = S-(hercyn-2-yl)-L-cysteine S-oxide (MNXM1100503) + Reduced acceptor (MNXM1102419)
Not balanced or not checked.
EC numbers: 4.4.1.36 (hercynylcysteine S-oxide lyase)

The same reaction in each source database:
- KEGG R11023 (S-(hercyn-2-yl)-L-cysteine-S-oxide ergothioneine-lyase (deaminating; pyruvate-forming)): S-(Hercyn-2-yl)-L-cysteine S-oxide + Reduced acceptor <=> Ergothioneine + Pyruvate + Ammonia + Acceptor
